ubiquitin specific peptidase 7
Class: enzyme
Family: C19: Ubiquitin-specific protease
Genes: human USP7; mouse Usp7; rat Usp7

Ligands:
1. ALM5 (allosteric modulator, inhibition; pIC50 8.8; human; PMID 29200206)
2. OAT-4828 (allosteric modulator, inhibition; pIC50 7.5; human; PMID 42090583)
3. USP7-797 (allosteric modulator, inhibition; pIC50 9.4; human; PMID 32302140)
4. XL177A (inhibitor, irreversible inhibition; pIC50 9.5; human; PMID 42526627)
5. XL188 (inhibitor, inhibition; pIC50 7.1; human; PMID 29056421)